MNXR119240: reaction in the MetaNetX namespace

Reaction: nitrite (MNXM107) + NAD(P) (MNXM137) + 2-nitroglycerol (MNXM35316) = NAD(P)H (MNXM162231) + 1,2-dinitroglycerol (MNXM731730)
Not balanced or not checked.
Compounds:
- nitrite (MNXM107; chebi:16301), NO2, charge -1, SMILES O=N[O-]
- NAD(P) (MNXM137; metacycM:NAD-P-OR-NOP), C21H25N7O14P2*, charge -1, SMILES [*]O[C@@H]1[C@H](O)[C@@H](COP(=O)([O-])OP(=O)([O-])OC[C@H]2O[C@@H]([N+]3=CC=CC(C(N)=O)=C3)[C@H](O)[C@@H]2O)O[C@H]1N1C=NC2=C(N)N=CN=C21
- 2-nitroglycerol (MNXM35316; chebi:19720), C3H7NO5, charge 0, SMILES O=[N+]([O-])OC(CO)CO
- NAD(P)H (MNXM162231; metacycM:NADH-P-OR-NOP), C21H26N7O14P2*, charge -2, SMILES [*]O[C@@H]1[C@H](O)[C@@H](COP(=O)([O-])OP(=O)([O-])OC[C@H]2O[C@@H](N3C=CCC(C(N)=O)=C3)[C@H](O)[C@@H]2O)O[C@H]1N1C=NC2=C1N=CN=C2N
- 1,2-dinitroglycerol (MNXM731730; metacycM:CPD-144), C3H6N2O7, charge 0, SMILES O=[N+]([O-])OC[C@H](CO)O[N+](=O)[O-]
EC numbers: 1.7.1

The same reaction in each source database:
- MetaCyc RXN-15252: 1,2-dinitroglycerol + NAD(P)H => 2-mononitroglycerol + nitrite + NAD(P)+
- ModelSEED rxn48161: H+ + 1,2,3-propanetriol 1,2-dinitrate + NADH-P-OR-NOP = Nitrite + 2-mononitroglycerol + NAD-P-OR-NOP
